Pathway: spermidine biosynthesis
Organism: Neisseria meningitidis serogroup B (strain ATCC BAA-335 / MC58)

Class: Amine and polyamine biosynthesis

Sub-pathway: spermidine from putrescine
Step 1 of 1: Polyamine aminopropyltransferase, gene speE (NMB0869), UniProt P60594, EC 2.5.1.16
  S-adenosyl 3-(methylsulfanyl)propylamine + putrescine = S-methyl-5'-thioadenosine + spermidine + H(+) [RHEA:12721]
  Location: Cytoplasm
  Function: Catalyzes the irreversible transfer of a propylamine group from the amino donor S-adenosylmethioninamine (decarboxy-AdoMet) to putrescine (1,4-diaminobutane) to yield spermidine.
  Evidence for the pathway: by sequence model
